Possible Homo sapiens genes, matched automatically to the figure's text: ATP8A2, MAPK8, MAPK9, MAPK10, IL1B, IL6, TNF

Caption: The diagram depicting the regulation of OCN effects on FLHS via the JNK signaling pathway [25]. ucOCN exerts its protective function through the ROS–JNK signaling pathway. In the liver, excess triglycerides lead to increased ROS synthesis, consequently increasing cellular membrane injury, hepatocyte apoptosis, and inflammatory reaction and upregulating the JNK signaling pathway. OCN functionally alleviates hepatocyte injury and associated mitochondrial damage, ROS synthesis, and inflammatory cytokine production by inhibiting the JNK signaling pathway.
Paper: Osteocalcin and Its Potential Functions for Preventing Fatty Liver Hemorrhagic Syndrome in Poultry. Wenjun Tu, et al. Animals (Basel). 2023 Apr;13(8). PMC10135196, F2
Pathway figure: Diagram depicting the regulation of OCN effects on FLHS via the JNK signaling pathway [25]
